Melatonin biosynthesis in Oryza sativa subsp. indica (Rice)

Class: Aromatic compound metabolism

Sub-pathway: melatonin from serotonin
Step 1 of 2: Serotonin N-acetyltransferase 1, chloroplastic, gene SNAT1, UniProt A2Y5T7, EC 2.3.1.87, 2.3.1.-
  a 2-arylethylamine + acetyl-CoA = an N-acetyl-2-arylethylamine + CoA + H(+) [RHEA:20497]
  Location: Plastid, chloroplast. Nucleus
  Function: Catalyzes the N-acetylation of serotonin into N-acetylserotonin, the penultimate step in the synthesis of melatonin. Catalyzes in vitro the N-acetylation of tryptamine to produce N-acetyltryptamine, 5-methoxytryptamine to produce melatonin and tyramine to produce N-acetyltyramine (By similarity). Acetyltransferase required for geminivirus infection and systemic spread (By similarity).
  Evidence for the pathway: curator inference
